The Capsule Biogenesis/Assembly (CBA) Family (TC 1.B.73)
========================================================

Transporter Classification Database family. Class 1: Channels/Pores; subclass 1.B: β-Barrel Porins. Superfamily: Outer Membrane Pore-forming Protein I (OMPP-I) Superfamily. 7 transport systems.

1.B.73.1.1  The outer membrane group 1 antigen capsule biogenesis/assembly protein, Wzi of 477 aas. It forms an 18 stranded beta barrel, is a lectin, and plays a role in generating the end product of capsule assembly (Rahn et al. 2003). The 2.6 Å structure reveals long extracellular loops that block the barrel entrance while a helical bundle blocks the other end of the pore (Bushell et al. 2013). Also functions as a passive bidirectional water specific porin (Sachdeva et al. 2016).
  Example: Wzi of E. coli [Proteobacteria]
  Substrates: [3)-beta-D-galactopyranuronosyl-(1->3)-2-acetamido-4-amino-2,4,6-trideoxy-alpha-D-glucopyranosyl-(1->4)-beta-D-galactopyranurosyl-(1->]n
  Protein: Q5MQC2 - Outer membrane protein - Escherichia coli - 1 TMS

1.B.73.1.2  Uncharacterized protein of 472 aas and 22 putative β-strands and one α-TMS.
  Example: UP of Thermodesulfobacterium geofontis [Thermodesulfobacteria]
  Protein: F8C3M1 - Uncharacterized protein - Thermodesulfobacterium geofontis (strain OPB45) - 1 TMS

1.B.73.1.3  Uncharacterized protein of 592 aas
  Example: UP of Syntrophobacter fumaroxidans [Proteobacteria]
  Protein: A0LKC3 - Uncharacterized protein - Syntrophobacter fumaroxidans (strain DSM 10017 / MPOB) - 1 TMS

1.B.73.1.4  Uncharacterized protein of 512 aas and 16 putative β-strains and one α-TMS.
  Example: UP of Saccharophagus degradans [Proteobacteria]
  Protein: Q21E86 - Uncharacterized protein - Saccharophagus degradans (strain 2-40 / ATCC 43961 / DSM 17024)

1.B.73.1.5  Uncharacterized protein of 575 aas with 13 putative β-strains and one N-terminal α-TMS.
  Example: UP of Echinicola vietnamensis [Bacteroidetes]
  Protein: L0G408 - Uncharacterized protein - Echinicola vietnamensis (strain DSM 17526 / LMG 23754 / KMM 6221) - 1 TMS

1.B.73.2.1  Uncharacterized protein of 498 aas with 20 putative β-strands and one N-terminal α-TMS.
  Example: UP of Dyadobacter fermentans [Bacteroidetes]
  Protein: C6W3T8 - Uncharacterized protein - Dyadobacter fermentans (strain ATCC 700827 / DSM 18053 / NS114) - 1 TMS

1.B.73.2.2  Uncharacterized protein of 470 aas
  Example: UP of Paludibacter propionicigenes [Bacteroidetes]
  Protein: E4T302 - Uncharacterized protein - Paludibacter propionicigenes (strain DSM 17365 / JCM 13257 / WB4) - 3 TMS